Compound: Herniarin
KEGG compound C09268
Also called: 7-Methoxycoumarin

Properties:
  Formula: C10H8O3
  Exact mass: 176.0473
  Mol weight: 176.17

Classification:
  Phytochemical compounds > Phenylpropanoids > Coumarins > Coumarins

Cross-references:
  CAS: 531-59-9
  PubChem: 11459
  ChEBI: 5679
  KNApSAcK: C00002476
  PDB-CCD: EBF[PDBj]
  J-GLOBAL: J11.715C
